Pathway: AMP biosynthesis via salvage pathway
Organism: Sulfurovum sp. (strain NBC37-1)

Class: Purine metabolism

Sub-pathway: AMP from ADP
Step 1 of 1: Adenylate kinase, gene adk (SUN_1507), UniProt A6QAE9, EC 2.7.4.3
  AMP + ATP = 2 ADP [RHEA:12973]
  Location: Cytoplasm
  Evidence for the pathway: by sequence model

Sub-pathway: AMP from adenine
Step 1 of 1: Adenine phosphoribosyltransferase, gene apt (SUN_0659), UniProt A6Q809, EC 2.4.2.7
  AMP + diphosphate = 5-phospho-alpha-D-ribose 1-diphosphate + adenine [RHEA:16609]
  Location: Cytoplasm
  Function: Catalyzes a salvage reaction resulting in the formation of AMP, that is energically less costly than de novo synthesis.
  Evidence for the pathway: by sequence model
